Curated chemical-gene interactions, Comparative Toxicogenomics Database
Organism: Mus musculus

The compound results in decreased expression of mRNA:
- Hnf4a, Klf15, Nr0b2, Ppargc1a (PMID 24428821)
- Ccl2, Il1b, Il6 (PMID 24465016)

The compound results in increased expression of protein:
- Adipoq, Gstk1 (PMID 20980258)
- Ctnnb1 (PMID 21454484)
- Sirt1 (PMID 24465016)

The compound results in increased expression of mRNA:
- Cpt1a, Mgl2 (PMID 24465016)
- Ctnnb1 (PMID 21454484)

The compound results in increased phosphorylation of protein:
- Hdac5 (PMID 21454484)
- Prkaa1 (PMID 24465016)

The compound results in decreased expression of protein:
- Cebpa (PMID 27103584)

Interactions in context:
- the compound inhibits the reaction [fipronil results in increased expression of and results in decreased phosphorylation of ACACA protein] (PMID 27103584)
- the compound results in decreased expression of and results in increased phosphorylation of ACACA protein (PMID 27103584)
- the compound inhibits the reaction [AKT1 protein mutant form results in decreased oxidation of Fatty Acids] (PMID 15806154)
- the compound inhibits the reaction [AKT1 protein mutant form results in increased phosphorylation of EIF4EBP1 protein] (PMID 15806154)
- the compound inhibits the reaction [AKT1 protein mutant form results in increased susceptibility to Glucose deficiency] (PMID 15806154)
- PRKAA2 protein affects the reaction [the compound inhibits the reaction [AKT1 protein mutant form affects the susceptibility to Glucose deficiency]] (PMID 15806154)
- the compound inhibits the reaction [Lipopolysaccharides results in increased expression of CCL2 mRNA] (PMID 24465016)
- dorsomorphin inhibits the reaction [the compound inhibits the reaction [Lipopolysaccharides results in increased expression of CCL2 mRNA]] (PMID 24465016)
- dorsomorphin inhibits the reaction [the compound results in decreased expression of CCL2 mRNA] (PMID 24465016)
- the compound inhibits the reaction [fipronil results in increased expression of CEBPA protein] (PMID 27103584)
- dorsomorphin inhibits the reaction [the compound results in increased expression of CPT1A mRNA] (PMID 24465016)
- the compound inhibits the reaction [[HDAC5 protein binds to MEF2 protein] which binds to CTNNB1 promoter] (PMID 21454484)
- [the compound results in increased phosphorylation of HDAC5 protein] which results in increased expression of CTNNB1 mRNA (PMID 21454484)
- [the compound results in increased phosphorylation of HDAC5 protein] which results in increased expression of CTNNB1 protein (PMID 21454484)
- PRKAA2 protein affects the reaction [the compound results in increased expression of CTNNB1 mRNA] (PMID 21454484)
- PRKAA2 protein affects the reaction [the compound results in increased expression of CTNNB1 protein] (PMID 21454484)
- the compound inhibits the reaction [Lipopolysaccharides results in increased expression of IL1B mRNA] (PMID 24465016)
- dorsomorphin inhibits the reaction [the compound inhibits the reaction [Lipopolysaccharides results in increased expression of IL1B mRNA]] (PMID 24465016)
- dorsomorphin inhibits the reaction [the compound results in decreased expression of IL1B mRNA] (PMID 24465016)
- the compound inhibits the reaction [Lipopolysaccharides results in increased expression of IL6 mRNA] (PMID 24465016)
- dorsomorphin inhibits the reaction [the compound inhibits the reaction [Lipopolysaccharides results in increased expression of IL6 mRNA]] (PMID 24465016)
- dorsomorphin inhibits the reaction [the compound results in decreased expression of IL6 mRNA] (PMID 24465016)
- the compound inhibits the reaction [INS1 protein results in increased phosphorylation of TBC1D1 protein] (PMID 26627467)
- the compound inhibits the reaction [INS1 protein results in increased phosphorylation of TBC1D4 protein] (PMID 24343960, 26627467)
- KCNJ11 protein affects the susceptibility to the compound (PMID 24498880)
- dorsomorphin inhibits the reaction [the compound results in increased expression of MGL2 mRNA] (PMID 24465016)
- the compound promotes the reaction [Cadmium results in decreased phosphorylation of MTOR protein] (PMID 21767558)
- the compound inhibits the reaction [Lipopolysaccharides results in increased localization of NFKB1 protein] (PMID 22025971)
- the compound inhibits the reaction [Lipopolysaccharides results in increased expression of NOS2 mRNA] (PMID 24465016)
- dorsomorphin inhibits the reaction [the compound inhibits the reaction [Lipopolysaccharides results in increased expression of NOS2 mRNA]] (PMID 24465016)
- the compound inhibits the reaction [Glucose results in decreased expression of PPARGC1A protein] (PMID 23090186)
- dorsomorphin promotes the reaction [the compound results in decreased expression of PPARGC1A mRNA] (PMID 24428821)
- the compound inhibits the reaction [Lipopolysaccharides results in decreased phosphorylation of PRKAA1 protein] (PMID 24465016)
- dorsomorphin inhibits the reaction [the compound inhibits the reaction [Lipopolysaccharides results in decreased phosphorylation of PRKAA1 protein]] (PMID 24465016)
- dorsomorphin inhibits the reaction [the compound results in increased phosphorylation of PRKAA1 protein] (PMID 24465016)
- the compound inhibits the reaction [Lipopolysaccharides results in increased expression of PTGS2 protein] (PMID 22025971)
- the compound inhibits the reaction [Streptozocin results in increased phosphorylation of and results in increased activity of RELA protein] (PMID 22058332)
- the compound inhibits the reaction [Glucose results in decreased expression of SIRT1 protein] (PMID 23090186)
- the compound inhibits the reaction [Lipopolysaccharides results in decreased expression of SIRT1 protein] (PMID 24465016)
- the compound inhibits the reaction [Streptozocin results in decreased activity of SIRT1 protein] (PMID 22058332)
- dorsomorphin inhibits the reaction [the compound inhibits the reaction [Lipopolysaccharides results in decreased expression of SIRT1 protein]] (PMID 24465016)
- dorsomorphin inhibits the reaction [the compound results in increased expression of SIRT1 protein] (PMID 24465016)
- the compound inhibits the reaction [Palmitates results in decreased expression of SLC2A4 mRNA] (PMID 21802492)
- the compound inhibits the reaction [Lipopolysaccharides results in increased expression of TNF protein] (PMID 22025971)
- the compound inhibits the reaction [Lipopolysaccharides results in increased expression of TNFRSF1A protein] (PMID 22025971)
- the compound inhibits the reaction [Palmitic Acid results in increased expression of TXNIP protein] (PMID 29031535)

Effects on cell and tissue processes:
- the compound inhibits the reaction [Permethrin results in decreased activation of protein kinase activity], in Muscle Cells, Cell Line (PMID 28866332)
- the compound inhibits the reaction [[Permethrin results in decreased activation of protein kinase activity] which results in decreased AMP-activated protein kinase activity], in Muscle Cells, Cell Line (PMID 28866332)
- the compound results in increased activation of protein kinase activity, in Muscle Cells, Cell Line (PMID 28866332)
- [the compound results in increased activation of protein kinase activity] which results in increased AMP-activated protein kinase activity, in Muscle Cells, Cell Line (PMID 28866332)
- the compound results in decreased carnitine transmembrane transport, in Muscle, Skeletal, Myoblasts, Cell Line (PMID 28298333)
- [the compound results in decreased carnitine transmembrane transport] which results in decreased uptake of Carnitine, in Muscle, Skeletal, Myoblasts, Cell Line (PMID 28298333)
- the compound affects cellular calcium ion homeostasis, in Hypothalamus, Neurons, Intracellular Space (PMID 28877214)
- [the compound affects cellular calcium ion homeostasis] which results in increased abundance of Calcium, in Hypothalamus, Neurons, Intracellular Space (PMID 28877214)
- the compound inhibits the reaction [fipronil results in increased fat cell differentiation], in 3T3-L1 Cells (PMID 27103584)
- the compound inhibits the reaction [Thioctic Acid results in increased lipid catabolic process], in Adipocytes, 3T3 Cells (PMID 22941773)
- the compound affects negative regulation of apoptotic process, in Myocytes, Cardiac, Cells, Cultured (PMID 24498880)
- KCNJ11 gene mutant form inhibits the reaction [the compound affects negative regulation of apoptotic process], in Myocytes, Cardiac, Cells, Cultured (PMID 24498880)
- the compound results in increased positive regulation of protein localization to plasma membrane, in 3T3-L1 Cells (PMID 24465016)
- [the compound results in increased positive regulation of protein localization to plasma membrane] which affects the localization of SLC2A4 protein, in 3T3-L1 Cells (PMID 24465016)
- dorsomorphin inhibits the reaction [the compound results in increased positive regulation of protein localization to plasma membrane], in 3T3-L1 Cells (PMID 24465016)
- dorsomorphin inhibits the reaction [[the compound results in increased positive regulation of protein localization to plasma membrane] which affects the localization of SLC2A4 protein], in 3T3-L1 Cells (PMID 24465016)
- the compound results in increased positive regulation of protein serine/threonine kinase activity, in Myoblasts, Cell Line (PMID 18434188)
- the compound inhibits the reaction [fipronil results in increased triglyceride biosynthetic process], in 3T3-L1 Cells (PMID 27103584)
- the compound results in decreased triglyceride biosynthetic process, in 3T3-L1 Cells (PMID 27103584)

Compound: AICA ribonucleotide (MeSH C031143)
